Causal activity model. Organism: Saccharomyces cerevisiae S288C.

1. activity of YCP4 [GO_REF:0000015]
   occurs in: cytoplasm [PMID 21442317]

Gene products: YCP4

Model: enabled by YCP4 Scer